Pathway figure: Metformin synergistically suppress tumor growth with doxorubicin and reverse drug resistance by inhibiting the expression and function of P-glycoprotein in MCF7/ADR cells and xenograft models
Paper: Metformin synergistically suppress tumor growth with doxorubicin and reverse drug resistance by inhibiting the expression and function of P-glycoprotein in MCF7/ADR cells and xenograft models. Ying Li, et al. Oncotarget. 2018 Jan 5;9(2):2158-2174. PMC5788630, Figure 8
Automatic matches of the figure's words to Mus musculus gene names (unchecked): Pgp, Mtor, tor

Caption: Metformin induces mitochondrial toxicity and activates the AMPK/mTOR signal pathway, resulting cell apoptosis, DNA damage and protein synthesis inhibition, which suppressed the tumor cell growth. Additionally, metformin inhibits Pgp expression and depletes ATP production, which increases intracellular doxorubicin accumulation and displays synergistic effects with doxorubicin against MCF7/ADR cells.
